Methoxychlor (part 2 of 2)
Rattus norvegicus, Comparative Toxicogenomics Database, MeSH D008731

- [Genistein co-treated with Methoxychlor] results in decreased expression of CHRNA4 mRNA (PMID 21782745)
- [Genistein co-treated with Methoxychlor] results in decreased expression of CHRNA5 mRNA (PMID 21782745)
- Cycloheximide inhibits the reaction [Methoxychlor results in increased expression of CKB protein] (PMID 7839363)
- Dactinomycin inhibits the reaction [Methoxychlor results in increased expression of CKB protein] (PMID 7839363)
- [Genistein co-treated with Methoxychlor] results in decreased expression of CLCN1 mRNA (PMID 21782745)
- [Genistein co-treated with Methoxychlor] results in decreased expression of CLPS mRNA (PMID 21782745)
- [Genistein co-treated with Methoxychlor] results in increased expression of CMA1 mRNA (PMID 21782745)
- [Genistein co-treated with Methoxychlor] results in increased expression of COX1 mRNA (PMID 21782745)
- [Genistein co-treated with Methoxychlor] results in decreased expression of COX5B mRNA (PMID 21782745)
- [Genistein co-treated with Methoxychlor] results in decreased expression of COX6A2 mRNA (PMID 21782745)
- [Genistein co-treated with Methoxychlor] results in decreased expression of CP mRNA (PMID 21782745)
- [Genistein co-treated with Methoxychlor] results in decreased expression of CREB1 mRNA (PMID 21782745)
- [Genistein co-treated with Methoxychlor] results in decreased expression of CRIP2 mRNA (PMID 21782745)
- [Genistein co-treated with Methoxychlor] results in increased expression of CSN2 protein (PMID 16443925)
- [Genistein co-treated with Methoxychlor] results in decreased expression of CSNK2B mRNA (PMID 21782745)
- [Genistein co-treated with Methoxychlor] results in increased expression of CSRP3 mRNA (PMID 21782745)
- [Genistein co-treated with Methoxychlor] results in increased expression of CTNNB1 protein (PMID 16443925)
- [Genistein co-treated with Methoxychlor] results in increased expression of CTSB mRNA (PMID 21782745)
- [Genistein co-treated with Methoxychlor] results in decreased expression of CXCL10 mRNA (PMID 21782745)
- [Genistein co-treated with Methoxychlor] results in decreased expression of CXCR4 mRNA (PMID 21782745)
- [Genistein co-treated with Methoxychlor] results in increased expression of CYB5A mRNA (PMID 21782745)
- Methoxychlor metabolite inhibits the reaction [FSHB protein results in increased expression of CYP11A1 mRNA] (PMID 16737795)
- [Genistein co-treated with Methoxychlor] results in decreased expression of CYP19A1 mRNA (PMID 21782745)
- Methoxychlor inhibits the reaction [8-Bromo Cyclic Adenosine Monophosphate results in increased activity of CYP19A1 protein] (PMID 22120136)
- Methoxychlor metabolite inhibits the reaction [FSHB protein results in increased expression of CYP19A1 mRNA] (PMID 16737795)
- Methoxychlor results in increased expression of and results in increased activity of CYP1A1 protein (PMID 12919727)
- Methoxychlor results in increased expression of and results in increased activity of CYP1A2 protein (PMID 12919727)
- CYP2B1 protein results in decreased methylation of Methoxychlor (PMID 12433799, 7895613)
- CYP2B1 protein results in increased hydroxylation of Methoxychlor (PMID 7895613)
- CYP2C11 protein results in increased metabolism of Methoxychlor (PMID 14613717)
- [Genistein co-treated with Methoxychlor] results in increased expression of CYP2E1 mRNA (PMID 21782745)
- Methoxychlor results in increased expression of and results in increased activity of CYP2E1 protein (PMID 12919727)
- CYP3A4 protein results in decreased methylation of Methoxychlor (PMID 12433799)
- CYP3A5 protein results in decreased methylation of Methoxychlor (PMID 12433799)
- [Genistein co-treated with Methoxychlor] results in increased expression of CYP3A9 mRNA (PMID 21782745)
- [Genistein co-treated with Methoxychlor] results in decreased expression of CYP4A2 mRNA (PMID 21782745)
- [Genistein co-treated with Methoxychlor] results in increased expression of CYP4F1 mRNA (PMID 21782745)
- [Genistein co-treated with Methoxychlor] results in decreased expression of CYP4F4 mRNA (PMID 21782745)
- [Genistein co-treated with Methoxychlor] results in increased expression of CYP4F5 mRNA (PMID 21782745)
- [Genistein co-treated with Methoxychlor] results in decreased expression of CYP7A1 mRNA (PMID 21782745)
- [Genistein co-treated with Methoxychlor] results in decreased expression of DDIT3 mRNA (PMID 21782745)
- Methoxychlor binds to and results in decreased activity of DIO1 protein (PMID 7574712)
- [Genistein co-treated with Methoxychlor] results in increased expression of DLC1 mRNA (PMID 21782745)
- [Genistein co-treated with Methoxychlor] results in increased expression of DPP6 mRNA (PMID 21782745)
- [Genistein co-treated with Methoxychlor] results in decreased expression of DRD1 mRNA (PMID 21782745)
- [Genistein co-treated with Methoxychlor] results in increased expression of ECE1 mRNA (PMID 21782745)
- Dactinomycin inhibits the reaction [Methoxychlor results in increased expression of EGFR protein] (PMID 8888411)
- [Genistein co-treated with Methoxychlor] results in decreased expression of EPHA3 mRNA (PMID 21782745)
- [Genistein co-treated with Methoxychlor] results in increased expression of EPHA7 mRNA (PMID 21782745)
- [Genistein co-treated with Methoxychlor] results in increased expression of ESR1 mRNA (PMID 16443925)
- [Methoxychlor co-treated with Genistein] results in increased expression of ESR1 protein (PMID 11896288)
- Methoxychlor inhibits the reaction [Estradiol binds to ESR1 protein] (PMID 10580743)
- Methoxychlor inhibits the reaction [FSHB protein results in increased expression of ESR1 mRNA] (PMID 25549949)
- Methoxychlor metabolite binds to and results in increased activity of ESR1 protein (PMID 10579340)
- Methoxychlor metabolite promotes the reaction [ESR1 protein binds to NCOA1 protein] (PMID 14613717)
- [o,p'-DDT co-treated with Dichlorodiphenyl Dichloroethylene co-treated with Methoxychlor co-treated with Endosulfan co-treated with DDT] results in increased activity of ESR1 protein (PMID 9860891)
- [Genistein co-treated with Methoxychlor] results in increased expression of ESR2 mRNA (PMID 16443925)
- Methoxychlor inhibits the reaction [Estradiol binds to ESR2 protein alternative form] (PMID 9492041)
- Methoxychlor inhibits the reaction [FSHB protein results in increased expression of ESR2 mRNA] (PMID 25549949)
- Methoxychlor inhibits the reaction [FSHB protein results in increased expression of ESR2 protein] (PMID 25549949)
- Methoxychlor metabolite binds to and results in decreased activity of ESR2 protein (PMID 10579340)
- [o,p'-DDT co-treated with Dichlorodiphenyl Dichloroethylene co-treated with Methoxychlor co-treated with Endosulfan co-treated with DDT] results in increased activity of ESR2 protein (PMID 9860891)
- [Genistein co-treated with Methoxychlor] results in decreased expression of F2RL1 mRNA (PMID 21782745)
- [Genistein co-treated with Methoxychlor] results in decreased expression of FGB mRNA (PMID 21782745)
- [Genistein co-treated with Methoxychlor] results in decreased expression of FGF2 mRNA (PMID 21782745)
- [Genistein co-treated with Methoxychlor] results in decreased expression of FOS mRNA (PMID 21782745)
- [Genistein co-treated with Methoxychlor] results in decreased expression of FOSL1 mRNA (PMID 21782745)
- Methoxychlor inhibits the reaction [FSHB protein results in increased abundance of Cyclic AMP] (PMID 25549949)
- Methoxychlor inhibits the reaction [FSHB protein results in increased secretion of Estradiol] (PMID 25549949)
- Methoxychlor metabolite inhibits the reaction [FSHB protein results in increased abundance of Estradiol] (PMID 16737795)
- Methoxychlor metabolite inhibits the reaction [FSHB protein results in increased abundance of Progesterone] (PMID 16737795)
- Methoxychlor metabolite inhibits the reaction [FSHB protein results in increased expression of HSD3B1 mRNA] (PMID 16737795)
- [Genistein co-treated with Methoxychlor] results in increased expression of FUT1 mRNA (PMID 21782745)
- [Genistein co-treated with Methoxychlor] results in increased expression of GABRA5 mRNA (PMID 21782745)
- [Genistein co-treated with Methoxychlor] results in decreased expression of GABRD mRNA (PMID 21782745)
- [Genistein co-treated with Methoxychlor] results in decreased expression of GALR1 mRNA (PMID 21782745)
- [Genistein co-treated with Methoxychlor] results in decreased expression of GALR2 mRNA (PMID 21782745)
- [Genistein co-treated with Methoxychlor] results in decreased expression of GCGR mRNA (PMID 21782745)
- [Genistein co-treated with Methoxychlor] results in increased expression of GCLC mRNA (PMID 21782745)
- [Genistein co-treated with Methoxychlor] results in increased expression of GNA12 mRNA (PMID 21782745)
- [Genistein co-treated with Methoxychlor] results in decreased expression of GNAI3 mRNA (PMID 21782745)
- [Genistein co-treated with Methoxychlor] results in decreased expression of GNAO1 mRNA (PMID 21782745)
- [Genistein co-treated with Methoxychlor] results in increased expression of GNAS mRNA (PMID 21782745)
- [Genistein co-treated with Methoxychlor] results in increased expression of GNRH1 mRNA (PMID 21782745)
- Methoxychlor promotes the reaction [Potassium Chloride results in increased abundance of GNRH1 protein] (PMID 3097876)
- [Genistein co-treated with Methoxychlor] results in decreased expression of GPX5 mRNA (PMID 21782745)
- [Genistein co-treated with Methoxychlor] results in decreased expression of GRM3 mRNA (PMID 21782745)
- [Genistein co-treated with Methoxychlor] results in decreased expression of GRPR mRNA (PMID 21782745)
- Vitamin E inhibits the reaction [Methoxychlor results in decreased activity of GSR protein] (PMID 11955947)
- [Genistein co-treated with Methoxychlor] results in decreased expression of GSTK1 mRNA (PMID 21782745)
- [Genistein co-treated with Methoxychlor] results in decreased expression of GZMM mRNA (PMID 21782745)
- [Genistein co-treated with Methoxychlor] results in increased expression of HPCAL1 mRNA (PMID 21782745)
- [Genistein co-treated with Methoxychlor] results in decreased expression of HTR5A mRNA (PMID 21782745)
- [Genistein co-treated with Methoxychlor] results in decreased expression of ID1 mRNA (PMID 21782745)
- [Genistein co-treated with Methoxychlor] results in increased expression of IGF1R mRNA (PMID 16443925)
- [Genistein co-treated with Methoxychlor] results in increased expression of IGF1R protein (PMID 16443925)
- [Methoxychlor co-treated with Genistein] results in increased expression of IGF1R protein (PMID 11896288)
- [Genistein co-treated with Methoxychlor] results in decreased expression of IGFBP6 mRNA (PMID 21782745)
- [Genistein co-treated with Methoxychlor] results in decreased expression of IL13 mRNA (PMID 21782745)
- [Genistein co-treated with Methoxychlor] results in decreased expression of IL1B mRNA (PMID 21782745)
- [Genistein co-treated with Methoxychlor] results in increased expression of IL1R1 mRNA (PMID 21782745)
- [Genistein co-treated with Methoxychlor] results in increased expression of IL2 mRNA (PMID 21782745)
- [Genistein co-treated with Methoxychlor] results in decreased expression of IL4RA mRNA (PMID 21782745)
- [Genistein co-treated with Methoxychlor] results in increased expression of IL6R mRNA (PMID 21782745)
- [Genistein co-treated with Methoxychlor] results in decreased expression of ITPR3 mRNA (PMID 21782745)
- [Genistein co-treated with Methoxychlor] results in decreased expression of KCNA4 mRNA (PMID 21782745)
- [Genistein co-treated with Methoxychlor] results in decreased expression of KCNB1 mRNA (PMID 21782745)
- [Genistein co-treated with Methoxychlor] results in decreased expression of KCNC1 mRNA (PMID 21782745)
- [Genistein co-treated with Methoxychlor] results in decreased expression of KCNJ12 mRNA (PMID 21782745)
- [Genistein co-treated with Methoxychlor] results in decreased expression of LHCGR mRNA (PMID 21782745)
- [Genistein co-treated with Methoxychlor] results in increased expression of LHX5 mRNA (PMID 21782745)
- [Genistein co-treated with Methoxychlor] results in decreased expression of LTBP1 mRNA (PMID 21782745)
- [Genistein co-treated with Methoxychlor] results in increased expression of MAL mRNA (PMID 21782745)
- [Genistein co-treated with Methoxychlor] results in increased expression of MAP2K5 mRNA (PMID 21782745)
- [Genistein co-treated with Methoxychlor] results in decreased expression of MAPK1 mRNA (PMID 16443925)
- Methoxychlor results in increased phosphorylation of and results in increased activity of MAPK1 protein (PMID 27413106)
- [Genistein co-treated with Methoxychlor] results in increased expression of MAPK10 mRNA (PMID 21782745)
- [Genistein co-treated with Methoxychlor] results in decreased expression of MAPK3 mRNA (PMID 16443925)
- Methoxychlor results in increased phosphorylation of and results in increased activity of MAPK3 protein (PMID 27413106)
- [Genistein co-treated with Methoxychlor] results in decreased expression of MBP mRNA (PMID 21782745)
- [Genistein co-treated with Methoxychlor] results in decreased expression of MGST1 mRNA (PMID 21782745)
- [Genistein co-treated with Methoxychlor] results in increased expression of MMP10 mRNA (PMID 21782745)
- [Genistein co-treated with Methoxychlor] results in decreased expression of MSH2 mRNA (PMID 21782745)
- [Genistein co-treated with Methoxychlor] results in decreased expression of NGF mRNA (PMID 21782745)
- Methoxychlor binds to and results in increased activity of NR1I2 protein (PMID 14613717)
- [Genistein co-treated with Methoxychlor] results in increased expression of NRAS mRNA (PMID 21782745)
- [Genistein co-treated with Methoxychlor] results in decreased expression of OPRL1 mRNA (PMID 21782745)
- [Genistein co-treated with Methoxychlor] results in decreased expression of OR7D11B-PS1 mRNA (PMID 21782745)
- [Genistein co-treated with Methoxychlor] results in decreased expression of P2RY1 mRNA (PMID 21782745)
- Methoxychlor inhibits the reaction [Hydrocortisone results in increased expression of PCK1 mRNA] (PMID 26647222)
- [Genistein co-treated with Methoxychlor] results in increased expression of PDAP1 mRNA (PMID 21782745)
- [Genistein co-treated with Methoxychlor] results in decreased expression of PDGFA mRNA (PMID 21782745)
- [Methoxychlor co-treated with Genistein] results in increased expression of PGR protein (PMID 11896288)
- [Genistein co-treated with Methoxychlor] results in increased expression of PHB1 mRNA (PMID 21782745)
- [Genistein co-treated with Methoxychlor] results in increased expression of PHKG1 mRNA (PMID 21782745)
- [Genistein co-treated with Methoxychlor] results in increased expression of PI4KB mRNA (PMID 21782745)
- [Genistein co-treated with Methoxychlor] results in increased expression of PLA2G2C mRNA (PMID 21782745)
- [Genistein co-treated with Methoxychlor] results in increased expression of PLAU mRNA (PMID 21782745)
- [Genistein co-treated with Methoxychlor] results in decreased expression of PLCG1 mRNA (PMID 21782745)
- [Genistein co-treated with Methoxychlor] results in decreased expression of PNOC mRNA (PMID 21782745)
- TRH protein affects the reaction [Methoxychlor results in increased secretion of PRL protein] (PMID 12761465)
- [Genistein co-treated with Methoxychlor] results in decreased expression of PRMT1 mRNA (PMID 21782745)
- [Genistein co-treated with Methoxychlor] results in increased expression of PSMA2 mRNA (PMID 21782745)
- [Genistein co-treated with Methoxychlor] results in increased expression of PSMA3 mRNA (PMID 21782745)
- [Genistein co-treated with Methoxychlor] results in decreased expression of PSMB1 mRNA (PMID 21782745)
- [Genistein co-treated with Methoxychlor] results in decreased expression of PSMB8 mRNA (PMID 21782745)
- [Genistein co-treated with Methoxychlor] results in increased expression of PTPN11 mRNA (PMID 21782745)
- [Genistein co-treated with Methoxychlor] results in decreased expression of PTPRN mRNA (PMID 21782745)
- [Genistein co-treated with Methoxychlor] results in increased expression of PTPRN2 mRNA (PMID 21782745)
- [Genistein co-treated with Methoxychlor] results in increased expression of PTPRV mRNA (PMID 21782745)
- [Genistein co-treated with Methoxychlor] results in increased expression of RAB14 mRNA (PMID 21782745)
- [Genistein co-treated with Methoxychlor] results in increased expression of RAB15 mRNA (PMID 21782745)
- [Genistein co-treated with Methoxychlor] results in increased expression of RAB2A mRNA (PMID 21782745)
- [Genistein co-treated with Methoxychlor] results in decreased expression of RAB38 mRNA (PMID 21782745)
- [Genistein co-treated with Methoxychlor] results in decreased expression of RALGDS mRNA (PMID 21782745)
- [Genistein co-treated with Methoxychlor] results in increased expression of REG3A mRNA (PMID 21782745)
- [Genistein co-treated with Methoxychlor] results in increased expression of RPS19 mRNA (PMID 21782745)
- [Genistein co-treated with Methoxychlor] results in increased expression of RPS3A mRNA (PMID 21782745)
- [Genistein co-treated with Methoxychlor] results in decreased expression of SCN2A mRNA (PMID 21782745)
- [Genistein co-treated with Methoxychlor] results in decreased expression of SCN4A mRNA (PMID 21782745)
- [Genistein co-treated with Methoxychlor] results in decreased expression of SCNN1A mRNA (PMID 21782745)
- [Genistein co-treated with Methoxychlor] results in increased expression of SCTR mRNA (PMID 21782745)
- [Genistein co-treated with Methoxychlor] results in increased expression of SDC3 mRNA (PMID 21782745)
- [Genistein co-treated with Methoxychlor] results in increased expression of SELP mRNA (PMID 21782745)
- [Genistein co-treated with Methoxychlor] results in increased expression of SERPINA1 mRNA (PMID 21782745)
- Methoxychlor inhibits the reaction [Dihydrotestosterone binds to SHBG protein] (PMID 9171990)
- [Genistein co-treated with Methoxychlor] results in decreased expression of SLC10A1 mRNA (PMID 21782745)
- [Genistein co-treated with Methoxychlor] results in decreased expression of SLC13A2 mRNA (PMID 21782745)
- [Genistein co-treated with Methoxychlor] results in increased expression of SLC15A2 mRNA (PMID 21782745)
- [Genistein co-treated with Methoxychlor] results in decreased expression of SLC1A2 mRNA (PMID 21782745)
- [Genistein co-treated with Methoxychlor] results in decreased expression of SLC2A2 mRNA (PMID 21782745)
- [Genistein co-treated with Methoxychlor] results in increased expression of SOD1 mRNA (PMID 21782745)
- [Genistein co-treated with Methoxychlor] results in increased expression of STX6 mRNA (PMID 21782745)
- [Genistein co-treated with Methoxychlor] results in increased expression of STXBP1 mRNA (PMID 21782745)
- [Genistein co-treated with Methoxychlor] results in decreased expression of SYT2 mRNA (PMID 21782745)
- [Genistein co-treated with Methoxychlor] results in decreased expression of SYT4 mRNA (PMID 21782745)
- [Genistein co-treated with Methoxychlor] results in decreased expression of TAC2 mRNA (PMID 21782745)
- [Genistein co-treated with Methoxychlor] results in decreased expression of TACR3 mRNA (PMID 21782745)
- Methoxychlor inhibits the reaction [Hydrocortisone results in increased expression of TAT mRNA] (PMID 26647222)
- [Genistein co-treated with Methoxychlor] results in increased expression of TGFBR2 mRNA (PMID 21782745)
- [Genistein co-treated with Methoxychlor] results in decreased expression of TNFRSF8 mRNA (PMID 21782745)
- [Genistein co-treated with Methoxychlor] results in increased expression of TYRO3 mRNA (PMID 21782745)
- [Genistein co-treated with Methoxychlor] results in decreased expression of VEGP2 mRNA (PMID 21782745)
- [Genistein co-treated with Methoxychlor] results in increased expression of YWHAQ mRNA (PMID 21782745)

Effects on cell and tissue processes:
- Methoxychlor results in decreased androgen biosynthetic process, in Fetus, Leydig Cells, Cells, Cultured (PMID 27663972)
- 1-naphthylacetylspermine inhibits the reaction [Methoxychlor results in increased cell death], in Neurons, Cells, Cultured (PMID 26961610)
- Dizocilpine Maleate inhibits the reaction [Methoxychlor results in increased cell death], in Neurons, Cells, Cultured (PMID 26961610)
- Methoxychlor results in increased cell death, in Neurons, Cells, Cultured (PMID 26961610)
- Methoxychlor results in decreased cell population proliferation, in Leydig Cells (PMID 24806340)
- Methoxychlor results in increased cell population proliferation, in Fetus, Leydig Cells (PMID 27663972)
- Methoxychlor affects epigenetic regulation of gene expression, in Gonads (PMID 25057798)
- 4-(4-fluorophenyl)-2-(4-hydroxyphenyl)-5-(4-pyridyl)imidazole inhibits the reaction [Methoxychlor results in decreased gap junction-mediated intercellular transport], in Liver, Epithelial Cells, Cell Line (PMID 27413106)
- Methoxychlor results in decreased gap junction-mediated intercellular transport, in Liver, Epithelial Cells, Cell Line (PMID 27413106)
- Resveratrol inhibits the reaction [Methoxychlor results in decreased gap junction-mediated intercellular transport], in Liver, Epithelial Cells, Cell Line (PMID 27413106)
- tricyclodecane-9-yl-xanthogenate inhibits the reaction [Methoxychlor results in decreased gap junction-mediated intercellular transport], in Liver, Epithelial Cells, Cell Line (PMID 27413106)
- Methoxychlor results in increased positive regulation of ERK1 and ERK2 cascade, in Liver, Epithelial Cells, Cell Line (PMID 27413106)
- [bisphenol AF co-treated with Dichloroethylenes analog co-treated with bisphenol S co-treated with Methoxychlor] results in increased positive regulation of organ growth, in Uterus (PMID 27473340)
- [bisphenol AF co-treated with Methoxychlor] results in increased positive regulation of organ growth, in Uterus (PMID 27473340)
- [bisphenol S co-treated with Methoxychlor] results in increased positive regulation of organ growth, in Uterus (PMID 27473340)
- Methoxychlor results in increased positive regulation of organ growth, in Uterus (PMID 27473340)
- Methoxychlor results in increased positive regulation of p38MAPK cascade, in Liver, Epithelial Cells, Cell Line (PMID 27413106)
- Methoxychlor results in decreased testosterone biosynthetic process, in Testis (PMID 27663972)
- Methoxychlor results in increased uterine epithelium development, in Uterus (PMID 27473340)
- Methoxychlor results in increased uterine gland development, in Uterus (PMID 27473340)
